VL-0395
Homo sapiens, Comparative Toxicogenomics Database, MeSH C492564

Interactions in context:
- VL-0395 inhibits the reaction [Bolton Hunter-cholecystokinin nonapeptide binds to CCKAR protein] (PMID 21728335)
